Tripelennamine
Rattus norvegicus, Comparative Toxicogenomics Database, MeSH D014309

Interactions in context:
- [Tripelennamine binds to and results in decreased activity of HRH1 protein] which affects the susceptibility to Histamine (PMID 12832840)
